Text mining of the figure suggests these Homo sapiens genes: DIO2, DMTN, EPAS1, CTNNB1, FBXO31, G0S2, CD4, HDAC11, CAT, BCL2, APOL6, APLN, LAP3, UTP18, MAPK1, MICU1, TNF, SULF2, NRP2, STC1, SLC6A8, SEC22B, SERPINB8, SLC16A3, SLC2A5, MME

Paper: PMC6192719
Pathway figure: Deduction of novel genes potentially involved in hypoxic AC16 human cardiomyocytes using next-generation sequencing and bioinformatics approaches
